Pathway figure: Molecular mechanisms of long noncoding RNAs on gastric cancer
Paper: Molecular mechanisms of long noncoding RNAs on gastric cancer. Tianwen Li, et al. Oncotarget. 2016 Feb 23;7(8):8601-8612. PMC4890990, F1
Automatic matches of the figure's words to Homo sapiens gene names (unchecked): SP1, TINCR, STAU1, KLF2, MALAT1, BCL2, CDK6, MTOR, E2F1, DNMT1, GHET1, MEG3, IGF2BP1, E2F3, H19, ZEB1, MIR675, TUSC7, CALN1, RUNX1

Caption: a. Induced by SP1, TINCR duplexes with KLF2 mRNA. STAU1 recognizes the double strained RNA and accelerates KLF2 mRNA degradation. Then, KLF2 transcriptionally activates P21/P15 and elevates protein levels of P21/P15. b. MALAT1 changes the distribution of SF2/ASF and then indirectly influences mRNA splicing. c. By binding to IGF2BP1, GHET1 promotes c-Myc mRNA stability. d. By binding with miR-141, H19 inhibits ZEB1 mRNA level. H19 also generates to miR-675, which suppresses the expression of CALN1 and RUNX1. e. TUSC7 is a negative target of miR-23b. f. miR-148a negatively regulates DNMT-1 expression, thus reducing the hypermethylation of MEG3 promoter region. Loss of hypermethylation enhances the transcription of MEG3. Through direct interacting with miR-141, MEG3 downregulates E2F3 mRNA expression. g. By epigenetically silencing MIR-49A/MIR-449A, ANRIL promotes mTOR and CDK6/E2F1 pathway that feedback enhances ANRIL expression. And miR-449a inhibits BCL2 expression. Abbreviations: CALN1, calneuron 1; E2F3, E2F transcription factor 3; mTOR, mechanistic target of rapamycin; P15, cyclin-dependent kinase inhibitor 2B; RUNX1, runt domain transcription factor 1; SP1, nuclear transcription factor.
